Pathway figure: Flowchart of the mechanism by which mesenchymal stem cells inhibit Pseudomonas aeruginosa through ERK-GM-CSF immune signaling
Paper: Mesenchymal stromal cells for Pseudomonas aeruginosa pneumonia: mechanisms, preclinical evidence, and translational barriers. Zhuo-ling Zhang, et al. Front Microbiol. 2025;16(NA). PMC12580735, F1
Possible Homo sapiens genes, matched automatically to the figure's text: STS, PYCARD, CD69, CSF2, MAPK3, MAPK1

Caption: Flowchart of the mechanism by which mesenchymal stem cells inhibit Pseudomonas aeruginosa through ERK-GM-CSF immune signaling. The upregulation of CD69 expression in adipose tissue-derived mesenchymal stem cells (ASCs) was markedly enhanced during the infection by Pseudomonas aeruginosa, which subsequently enabled CD69 to recognize Pseudomonas aeruginosa. Following this recognition, the activation of the ERK1 pathway by CD69 led to increased secretion of granulocyte-macrophage colony-stimulating factor (GM-CSF) from ASCs, ultimately contributing to the mitigation of Pseudomonas aeruginosa pneumonia
